Isopentenyl diphosphate biosynthesis via DXP pathway in Mesorhizobium japonicum (strain LMG 29417 / CECT 9101 / MAFF 303099) (Mesorhizobium loti (strain MAFF 303099))

Class: Isoprenoid biosynthesis

Sub-pathway: isopentenyl diphosphate from 1-deoxy-D-xylulose 5-phosphate
Step 2 of 6: Bifunctional enzyme IspD/IspF, gene ispDF (mll0395), UniProt Q98MX9, EC 2.7.7.60, 4.6.1.12
  2-C-methyl-D-erythritol 4-phosphate + CTP + H(+) = 4-CDP-2-C-methyl-D-erythritol + diphosphate [RHEA:13429]
  4-CDP-2-C-methyl-D-erythritol 2-phosphate = 2-C-methyl-D-erythritol 2,4-cyclic diphosphate + CMP [RHEA:23864]
  Cofactors: a divalent metal cation
  Evidence for the pathway: by sequence model
Step 3 of 6: 4-diphosphocytidyl-2-C-methyl-D-erythritol kinase, gene ispE (mll7422), UniProt Q986C6, EC 2.7.1.148
  4-CDP-2-C-methyl-D-erythritol + ATP = 4-CDP-2-C-methyl-D-erythritol 2-phosphate + ADP + H(+) [RHEA:18437]
  Evidence for the pathway: by sequence model
Step 4 of 6: Bifunctional enzyme IspD/IspF, gene ispDF (mll0395), UniProt Q98MX9, EC 2.7.7.60, 4.6.1.12
  2-C-methyl-D-erythritol 4-phosphate + CTP + H(+) = 4-CDP-2-C-methyl-D-erythritol + diphosphate [RHEA:13429]
  4-CDP-2-C-methyl-D-erythritol 2-phosphate = 2-C-methyl-D-erythritol 2,4-cyclic diphosphate + CMP [RHEA:23864]
  Cofactors: a divalent metal cation
  Function: Bifunctional enzyme that catalyzes the formation of 4-diphosphocytidyl-2-C-methyl-D-erythritol from CTP and 2-C-methyl-D-erythritol 4-phosphate (MEP) (IspD), and catalyzes the conversion of 4-diphosphocytidyl-2-C-methyl-D-erythritol 2-phosphate (CDP-ME2P) to 2-C-methyl-D-erythritol 2,4-cyclodiphosphate (ME-CPP) with a corresponding release of cytidine 5-monophosphate (CMP) (IspF).
  Evidence for the pathway: by sequence model
Step 5 of 6: 4-hydroxy-3-methylbut-2-en-1-yl diphosphate synthase (flavodoxin), gene ispG (mll3792), UniProt Q98FG0, EC 1.17.7.3
  (2E)-4-hydroxy-3-methylbut-2-enyl diphosphate + oxidized [flavodoxin] + H2O + 2 H(+) = 2-C-methyl-D-erythritol 2,4-cyclic diphosphate + reduced [flavodoxin] [RHEA:43604]
  Cofactors: [4Fe-4S] cluster
  Evidence for the pathway: by sequence model
Step 6 of 6: 4-hydroxy-3-methylbut-2-enyl diphosphate reductase, gene ispH (mlr7502), UniProt Q985W3, EC 1.17.7.4
  isopentenyl diphosphate + 2 oxidized [2Fe-2S]-[ferredoxin] + H2O = (2E)-4-hydroxy-3-methylbut-2-enyl diphosphate + 2 reduced [2Fe-2S]-[ferredoxin] + 2 H(+) [RHEA:24488]
  dimethylallyl diphosphate + 2 oxidized [2Fe-2S]-[ferredoxin] + H2O = (2E)-4-hydroxy-3-methylbut-2-enyl diphosphate + 2 reduced [2Fe-2S]-[ferredoxin] + 2 H(+) [RHEA:24825]
  Cofactors: [4Fe-4S] cluster
  Evidence for the pathway: by sequence model
